Automatic matches of the figure's words to Homo sapiens gene names (unchecked): SLC7A11, FUT1, GRM5, EPHB6, DNLZ, FAS, FASN, CNR1, TLR4, IRF6

Caption: Cannabinoid signaling in the pathogenesis of alcohol-associated liver disease. Alcohol is mainly metabolized in hepatocytes (HEP) of the liver during which reactive oxygen species (ROS) is generated as a cellular stress response. The generated ROS stimulates and activates a cystine/glutamate antiporter (xCT) for the influx of cystine in exchange for the efflux of glutamate. The excreted glutamate then binds to a metabotropic glutamate receptor 5 (mGluR5) expressed in the neighboring hepatic stellate cells (HSC), inducing the production of 2-arachidonoyl glycerol (2-AG) by diacylglycerol lipase (DAGL). 2-AG produced in the HSC binds to cannabinoid-1 receptors (CB1R) expressed in the plasma membrane of neighboring HEP to induce de novo lipogenesis via the upregulation of sterol regulatory element-binding protein 1c (SREBP1c) and fatty acid synthase (FAS). This forms a bidirectional paracrine loop pathway through which HEP and HSC in close proximity can metabolically regulate each other. Activation of CB1R can also induce β-oxidation of fatty acids in mitochondria, generating mitochondrial ROS (mtROS), which ultimately contributes to the accumulation of fat, or steatosis. Activated CB1R perturbs the excretion of triglyceride (TG) in the form of TG-rich very low-density lipoprotein (VLDL), further contributing to hepatic steatosis. CB1R activation is also known to induce apoptosis of cells. Kupffer cells (KC) normally become activated via the lipopolysaccharide (LPS)/toll-like receptor 4 (TLR4) stimulation and acquire a pro-inflammatory (M1) phenotype. However, when the CB2R expressed in Kupffer cells are stimulated by ethanol, they obtain an anti-inflammatory (M2) phenotype. Activated Kupffer cells then produce arachidonoyl ethanolamide (AEA), which also binds and activates CB1R in the neighboring HEP.
Paper: Hepatic Cannabinoid Signaling in the Regulation of Alcohol-Associated Liver Disease. Keungmo Yang, et al. Alcohol Res. 2021;41(1):12. PMC8496755, F3
Pathway figure: Hepatic Cannabinoid Signaling in the Regulation of Alcohol-Associated Liver Disease
